Candidate Drosophila melanogaster genes, from OCR of the figure and alias matching: hpo, wts, slbo

Caption: The Hippo pathway controls the migration of border cell clusters through two mechanisms. In outer border cells, the Hippo pathway regulates polarized distribution of F-actin and controls border cell migration. In polar cells, the Hippo pathway induces upd expression. Upd from polar cells activates JAK/STAT signaling in outer border cells. Activation of JAK/STAT signaling induces slbo expression, which promotes the formation and migration of border cell clusters. The Hippo pathway also controls polar cell proliferation.
Paper: The Hippo Pathway Controls Border Cell Migration Through Distinct Mechanisms in Outer Border Cells and Polar Cells of the Drosophila Ovary. Tzu-Huai Lin, et al. Genetics. 2014 Nov;198(3):1087-1099. PMC4224154, F7
Pathway figure: Hippo pathway controls the migration of border cell clusters through two mechanisms
